Type: protein
Organism: Homo sapiens

Curated causal relations that act on it:
PRKCA (Protein kinase C alpha type) up-regulates the activity of [this protein] by phosphorylation at Thr154 (LRRLRPRtRKVKSVS).
  Evidence (PMID 34264265; Homo sapiens, B-lymphocyte): In murine and guinea pig neutrophils, PKCδ is required for the phosphorylation of p40phox, a subunit of the NADPH oxidase complex (Li et al., 2016; Someya et al., 1999). In particular, it mediates phosphorylation of the threonine 154 (T154) residue of p40phox, a key regulatory step in the activation of the NADPH oxidase complex in peripheral neutrophils and B cells, in both mice and humans. In conclusion, the EBV-B cells of patients with PKCδ deficiency have impaired ROS production, associated with lower levels of phosphorylation of the cytosolic NADPH oxidase subunit p40phox by PKCδ.

PRKCD (Protein kinase C delta type) up-regulates the activity of [this protein] by phosphorylation at Thr154 (LRRLRPRtRKVKSVS).
  Evidence (PMID 9804763; Homo sapiens, HL-60 cell): P40(phox) is phosphorylated on threonine 154 and serine 315 during activation of the phagocyte NADPH oxidase. Implication of a protein kinase c-type kinase in the phosphorylation process.

Regulated entity: NCF4
Identifier: Q15080
Protein name: Neutrophil cytosol factor 4